Pathway figure: Canonical pathway and gene network analysis of the 18 identifiers that were expressed in the lungs of PQ-free rats
Paper: Pulmonary Proteome and Protein Networks in Response to the Herbicide Paraquat in Rats. Il Kyu Cho, et al. J Proteomics Bioinform. 2015 May;8(5):67-79. PMC4629535, F5
Text mining of the figure suggests these Homo sapiens genes: GPR146, GPR39, P2RY14, GPR160, GPR137, TMEM43, TPRKB, GPR161, SHISA5, ZNHIT6, SESN2, TRIM35, DPH1, SMAD3, MKRN1, ZNF675, FFAR3, TP53, MAP3K13, TP53BP1, GPR87, EIF4EBP1, TAOK2, MAP3K1, PEBP4, SPRED1, SHOC2, RASA2, PCNT
Text mining of the figure suggests these Mus musculus genes: Gpr146, Gpr39, P2ry14, Gpr160, Gpr137, Tmem43, Tprkb, Gpr161, Shisa5, Zfp819, Znhit6, Sesn2, Trim35, Dph1, Ces2h, Smad3, Mkrn1, Ffar3, Map3k13, Gpr87, Eif4ebp1, Taok2, Map3k1, ras, Pebp4, Spred1, Shoc2, Rasa2, Pcnt

Caption: Canonical pathway and gene network analysis of the 18 identifiers that were expressed in the lungs of PQ-free rats. The 18 identifiers were analyzed using IPA and the identifiers were grouped to 11 canonical biological process pathways. The EGF signaling, PDGF signaling, NF-kB activation by viruses, ceramide signaling, regulation of IL-2 expression in activated and anergic T lymphocytes, and PTEN signaling were found to be the dominant canonical pathways represented by the identifiers. p-Value <0.05 indicated that a maximum False Discovery Rate of 5% was accepted in the functional analysis of IPA. A representative protein network of the dominant canonical pathways was then generated. The networks was obtained by merging the 2 highest scored networks into one overall network; cell signaling, cardiovascular system development (score 19), cell death (score 13). CSRNP3 and KCNH8 were not eligible to mapping. POU3F3 and EMCN were not involved in the highest scored networks. Solid grey lines and dotted grey lines indicated direct and indirect interactions, respectively. Arrow-headed lines and simple lines without arrows indicated ‘acts on’ and ‘binding only’, respectively. Solid orange lines and dotted orange lines indicated highlighted direct and indirect interactions, respectively.
